Clca1 (MGI:MGI:1346342)
GO-CAM causal activity model. Organism: Mus musculus.

Annotated activities:
- Clca1 has chloride channel activity [PMID 10049711]
- Clca1 acts causally upstream of or within chloride transport [PMID 10049711]
Other statements:
- Clca1 (located in membrane) [PMID 12019299]
- Clca1 (located in microvillus (part of small intestine)) [PMID 23266329]
- Clca1 (located in secretory granule) [PMID 12019299]